Organism: Homo sapiens

Regulation collected from pathway and interaction resources:
1. ATM (Serine-protein kinase ATM) acts on [this gene product] [SPIKE; PMID 17525332]
2. RAB7A (Ras-related protein Rab-7a) inhibits [this gene product] [SIGNOR; PMID 30485418]
3. RAC1 (Ras-related C3 botulinum toxin substrate 1) activates [this gene product] [KEGG, SIGNOR; PMID 30485418]
4. AR (Androgen receptor) regulates transcription of [this gene product] [HTRIdb; PMID 20610535]
5. Binding partners, no direction known: YWHAB [DOMINO, HINT, HPRD, IntAct, SPIKE; PMID 15324660, 17353931, 33961781, 35271311, 36931259, 17145710]

Intercellular roles and location: intracellular, transmembrane
SIGNOR pathways: Macropinocytosis 

Target: ALS2
Identifier: Q96Q42
Protein name: Alsin